Glycerol degradation via glycerol kinase pathway in Brevibacillus brevis (strain 47 / JCM 6285 / NBRC 100599)

Class: Polyol metabolism

Sub-pathway: sn-glycerol 3-phosphate from glycerol
Step 1 of 1: Glycerol kinase, gene glpK (BBR47_50370), UniProt C0Z5A8, EC 2.7.1.30
  glycerol + ATP = sn-glycerol 3-phosphate + ADP + H(+) [RHEA:21644]
  Regulation: Activated by phosphorylation and inhibited by fructose 1,6-bisphosphate (FBP).
  Evidence for the pathway: by sequence model
